PtsG-EIIA-phosphate (cpd16206) in ModelSEED biochemistry

Formed in:
- HPr-His15-phosphate + PtsG-EIIA <=> HPr + PtsG-EIIA-phosphate (rxn11168)
Consumed in:
- Mal-EIIBC + PtsG-EIIA-phosphate <=> Mal-EIIBC-phosphate + PtsG-EIIA (rxn11169)
- PtsG-EIIBC + PtsG-EIIA-phosphate <=> PtsG-EIIBC-phosphate + PtsG-EIIA (rxn11170)
- SacP-EIIBC + PtsG-EIIA-phosphate <=> SacP-EIIBC-phosphate + PtsG-EIIA (rxn11171)
- Tre-EIIBC + PtsG-EIIA-phosphate <=> Tre-EIIBC-phosphate + PtsG-EIIA (rxn11172)